Enzyme: CAMK2A
Species: Mus musculus
Database: iPTMnet
Note: the organism is that of the substrates

Substrates (phosphorylation sites) (1):
- Cpeb1 (cytoplasmic polyadenylation element binding protein 1): T171 (UniProt); PMID 11980711
